Protein: Ptpa (protein phosphatase 2 protein activator)
Organism: Mus musculus
Source: PhosphoSitePlus regulatory sites
Protein type: EC 5.2.1.8; Motility/polarity/chemotaxis; Protein phosphatase, regulatory subunit
UniProt: P58389

Modified sites with a known effect (4):
- K28 ubiquitylation: QNFIIPKkEIHTVPD | domain PTPA | function: protein degradation; ubiquitination; methylation | process: cytoskeletal reorganization | note: mediating the effects of UBE3A on spine morphology. | PMID 31160454
- K286 ubiquitylation: SAVPSWSkVNQGLIR | domain PTPA | function: protein degradation; ubiquitination; methylation | process: cytoskeletal reorganization | note: mediating the effects of UBE3A on spine morphology. | PMID 31160454
- K302 ubiquitylation: YKAECLEkFPVIQHF | domain PTPA | function: protein degradation; ubiquitination; methylation | process: cytoskeletal reorganization | note: mediating the effects of UBE3A on spine morphology. | PMID 31160454
- K310 ubiquitylation: FPVIQHFkFGSLLPI | domain PTPA | function: protein degradation; ubiquitination; methylation | process: cytoskeletal reorganization | note: mediating the effects of UBE3A on spine morphology. | PMID 31160454
